Equation: (R)-littorine + reduced [NADPH--hemoprotein reductase] + O2 = hyoscyamine aldehyde + oxidized [NADPH--hemoprotein reductase] + 2 H2O + H(+)
Left side:
- (R)-littorine [(R)-littorine(1+)]: CHEBI:234341; formula C17H24NO3, charge 1; SMILES C[NH+]1[C@@H]2CC[C@H]1C[C@@H](OC(=O)[C@H](O)Cc1ccccc1)C2
- reduced [NADPH--hemoprotein reductase]: GENERIC:11964; reactive part FMNH2 (CHEBI:57618)
- O2 [dioxygen]: CHEBI:15379; formula O2, charge 0; SMILES O=O
Right side:
- hyoscyamine aldehyde [hyoscyamine aldehyde(1+)]: CHEBI:234345; formula C17H22NO3, charge 1; SMILES C[NH+]1[C@@H]2CC[C@H]1C[C@@H](OC(=O)[C@H](C=O)c1ccccc1)C2
- oxidized [NADPH--hemoprotein reductase]: GENERIC:11965; reactive part FMN (CHEBI:58210)
- H(+) [hydron]: CHEBI:15378; formula H, charge 1; SMILES [H+]
- 2 x H2O [water]: CHEBI:15377; formula H2O, charge 0; SMILES O
Reaction SMILES (left to right): C[NH+]1[C@@H]2CC[C@H]1C[C@@H](OC(=O)[C@H](O)CC1=CC=CC=C1)C2.CC1=C(C)C=C2C(=C1)NC1=C(NC(=O)NC1=O)N2C[C@H](O)[C@H](O)[C@H](O)COP(=O)([O-])[O-].O=O>>C[NH+]1[C@@H]2CC[C@H]1C[C@@H](OC(=O)[C@H](C=O)C1=CC=CC=C1)C2.CC1=C(C)C=C2C(=C1)/N=C1/C(=O)[N-]C(=O)N=C1N2C[C@H](O)[C@H](O)[C@H](O)COP(=O)([O-])[O-].[H]O[H].[H]O[H].[H+]
Status: approved, chemically balanced.

Enzymes curated in Swiss-Prot (2 proteins, 2 organisms):
- Hyoscyamus niger (Black henbane): CYP80F1 (Q1A1B0; physiological direction left-to-right; experimental; PMID:16720272)
- Atropa belladonna (Belladonna) (Deadly nightshade): CYP80F1 (A0A024CI64; physiological direction left-to-right; by similarity)

Literature: PMID:16720272, PMID:19693762, PMID:18627156

Enzyme classification: EC 1.14.14.195, littorine mutase
Cross-references: MetaCyc RXN-25199; KEGG R12954
Rhea entry RHEA:85415.
